Hund2004_VentricularEpicardialAction (BioModels MODEL0848116681)

Publication: PMID 15505083

This a model from the article:
Rate dependence and regulation of action potential and calcium transient in a canine cardiac ventricular cell model.
Hund TJ, Rudy Y. Circulation 2004 Nov 16;110(20):3168-74 15505083 ,
Abstract:
BACKGROUND: Computational biology is a powerful tool for elucidating arrhythmogenic mechanisms at the cellular level, where complex interactions between ionic processes determine behavior. A novel theoretical model of the canine ventricular epicardial action potential and calcium cycling was developed and used to investigate ionic mechanisms underlying Ca2+ transient (CaT) and action potential duration (APD) rate dependence. METHODS AND RESULTS: The Ca2+/calmodulin-dependent protein kinase (CaMKII) regulatory pathway was integrated into the model, which included a novel Ca2+-release formulation, Ca2+ subspace, dynamic chloride handling, and formulations for major ion currents based on canine ventricular data. Decreasing pacing cycle length from 8000 to 300 ms shortened APD primarily because of I(Ca(L)) reduction, with additional contributions from I(to1), I(NaK), and late I(Na). CaT amplitude increased as cycle length decreased from 8000 to 500 ms. This positive rate-dependent property depended on CaMKII activity. CONCLUSIONS: CaMKII is an important determinant of the rate dependence of CaT but not of APD, which depends on ion-channel kinetics. The model of CaMKII regulation may serve as a paradigm for modeling effects of other regulatory pathways on cell function.
This model was taken from the CellML repository and automatically converted to SBML.
The original model was: Hund TJ, Rudy Y. (2004) - version03
The original CellML model was created by:
Noble, Penny
University of Oxford


Rules and equations
- d(V)/dt = -(naiont + kiont + caiont + clont)
- d(H)/dt = ah * (1 - H) - bh * H
- d(m)/dt = am * (1 - m) - bm * m
- d(J)/dt = aj * (1 - J) - bj * J
- d(d)/dt = (dss - d) / taud
- d(dp)/dt = (dpss - dp) / 10
- d(f)/dt = (fss - f) / tauf
- d(f2)/dt = (f2ss - f2) / tauf2
- d(fca)/dt = (fcass - fca) / taufca
- d(fca2)/dt = (fca2ss - fca2) / taufca2
- d(xr)/dt = (xrss - xr) / tauxr
- d(xs1)/dt = (xss - xs1) / tauxs
- d(xs2)/dt = (xss - xs2) / tauxs / 2
- d(ydv)/dt = ay * (1 - ydv) - by * ydv
- d(ydv2)/dt = ay2 * (1 - ydv2) - by2 * ydv2
- d(zdv)/dt = ay3 * (1 - zdv) - by3 * zdv
- d(AA)/dt = (AAss - AA) / 1
- d(mL)/dt = amL * (1 - mL) - bmL * mL
- d(hL)/dt = (hLss - hL) / 600
- d(ro)/dt = (ross - ro) / 3
- d(ri)/dt = (riss - ri) / tauri
- d(CaMKtrap)/dt = 0.05 * CaMKactive * (CaMKactive - CaMKtrap) - 0.00068 * CaMKtrap
- d(Na_i)/dt = CTNaCl - 1 * naiont * AF / vmyo
- d(K_i)/dt = CTKCl - 1 * kiont * AF / vmyo
- d(Cl_i)/dt = 1 * AF * clont / vmyo + CTNaCl + CTKCl
- d(Ca_i)/dt = bmyo * ((-(ICab + IpCa - 2 * INaCa)) * AF / (vmyo * 2) + (ileak - iup) * vnsr / vmyo + idiff * vss / vmyo)
- d(Ca_ss)/dt = bss * ((-ICaL) * AF / (vss * 2) + irelcicr * vjsr / vss - idiff)
- d(Ca_nsr)/dt = iup - itr * vjsr / vnsr - ileak
- d(Ca_jsr)/dt = bcsqn * (itr - irelcicr)
- CaMKbound = CaMK0 * (1 - CaMKtrap) / (1 + Km / Ca_ss)
- CaMKactive = CaMKbound + CaMKtrap
- vcell = 1000 * pi * a * a * l
- ageo = 2 * pi * a * a + 2 * pi * a * l
- Acap = ageo * 2
- vmyo = vcell * 0.68
- vmito = vcell * 0.26
- vsr = vcell * 0.06
- vnsr = vcell * 0.0552
- vjsr = vcell * 0.0048
- vss = vcell * 0.02
- AF = Acap / F
- past = floor(time_Environment / stim_period) * stim_period
- i_Stim = {stim_amplitude if time_Environment - past >= stim_offset and time_Environment - past <= stim_offset + stim_duration; otherwise 0}
- GNa = {8.25 if tissue = 0; otherwise 4 * 8.25}
- gNa = GNa * m * m * m * H * J
- ah = {0 if 40 - V >= 0; otherwise 0.135 * exp((80 + V) / (-6.8))}
- aj = {0 if 40 - V >= 0; otherwise ((-127140) * exp(0.2444 * V) - 3.474e-05 * exp((-0.04391) * V)) * 1 * (V + 37.78) / (1 + exp(0.311 * (V + 79.23)))}
- bh = {1 / (0.13 * (1 + exp((V + 10.66) / (-11.1)))) if 40 + V >= 0; otherwise 3.56 * exp(0.079 * V) + 310000 * exp(0.35 * V)}
- bj = {0.3 * exp((-2.535e-07) * V) / (1 + exp((-0.1) * (V + 32))) if 40 + V >= 0; otherwise 0.1212 * exp((-0.01052) * V) / (1 + exp((-0.1378) * (V + 40.14)))}
- am = 0.32 * 1 * (V + 47.13) / (1 - exp((-0.1) * (V + 47.13)))
- bm = 0.08 * exp((-V) / 11)
- ibarca = pca * 4 * (V - 15) * F * FonRT * (gacai * Ca_ss * exp(2 * (V - 15) * FonRT) - gacao * Ca_o) / (exp(2 * (V - 15) * FonRT) - 1)
- ICaL = {d^dp * f * f2 * fca * fca2 * ibarca if tissue = 0; otherwise d * f * f2 * fca * fca2 * ibarca}
- dss = 1 / (1 + exp((-(V - 4)) / 6.74))
- taud = 0.59 + 0.8 * exp(0.052 * (V + 13)) / (1 + exp(0.132 * (V + 13)))
- fss = 0.7 / (1 + exp((V + 17.12) / 7)) + 0.3
- f2ss = 0.77 / (1 + exp((V + 17.12) / 7)) + 0.23
- tauf = 1 / (0.2411 * exp(-(0.045 * (V - 9.6914))^2) + 0.0529)
- tauf2 = 1 / (0.0423 * exp(-(0.059 * (V - 18.5726))^2) + 0.0054)
- dpss = 9 - 8 / (1 + exp((-(V + 65)) / 3.4))
- fcass = 0.3 / (1 - ICaL / 0.05) + 0.55 / (1 + Ca_ss / 0.003) + 0.15
- fca2ss = 1 / (1 - ICaL / 0.01)
- taufca = 10 * CaMKactive / (0.15 + CaMKactive) + 1 / (1 + Ca_ss / 0.003) + 0.5
- taufca2 = 300 / (1 + exp((-ICaL - 0.175) / 0.04)) + 125
- EK = ln(K_o / K_i) / FonRT
- EKs = ln((K_o + prnak * Na_o) / (K_i + prnak * Na_i)) / FonRT
- ak1 = 1.02 / (1 + exp(0.2385 * (V - EK - 59.215)))
- bk1 = (0.49124 * exp(0.08032 * (V - EK + 5.476)) + 1 * exp(0.06175 * (V - EK - 594.31))) / (1 + exp((-0.5143) * (V - EK + 4.753)))
- IK1 = 0.5 * sqrt(K_o / 5.4) * ak1 / (ak1 + bk1) * (V - EK)
- gkr = 0.0138542 * sqrt(K_o / 5.4)
- r = 1 / (1 + exp((V + 10) / 15.4))
- IKr = gkr * xr * r * (V - EK)
- xrss = 1 / (1 + exp((-(V + 10.085)) / 4.25))
- tauxr = 1 / (0.0006 * (V - 1.7384) / (1 - exp((-0.136) * (V - 1.7384))) + 0.0003 * (V + 38.3608) / (exp(0.1522 * (V + 38.3608)) - 1))
- gks = 0.0248975 * (1 + 0.6 / (1 + (3.8e-05 / Ca_i)^1.4))
- xss = 1 / (1 + exp((-(V - 10.5)) / 24.7))
- tauxs = 1 / (7.61e-05 * (V + 44.6) / (1 - exp((-9.97) * (V + 44.6))) + 0.00036 * (V - 0.55) / (exp(0.128 * (V - 0.55)) - 1))
- IKs = gks * xs1 * xs2 * (V - EKs)
- rv = exp(V / 300)
- ay = 25 * exp((V - 40) / 25) / (1 + exp((V - 40) / 25))
- by = 25 * exp((-(V + 90)) / 25) / (1 + exp((-(V + 90)) / 25))
- ay2 = 0.03 / (1 + exp((V + 60) / 5))
- by2 = 0.2 * exp((V + 25) / 5) / (1 + exp((V + 25) / 5))
- ay3 = 0.00225 / (1 + exp((V + 60) / 5))
- by3 = 0.1 * exp((V + 25) / 5) / (1 + exp((V + 25) / 5))
- Ito = gitodv * ydv^3 * ydv2 * zdv * rv * (V - EK)
- sigma = (exp(Na_o / 67.3) - 1) / 7
- fnak = 1 / (1 + 0.1245 * exp((-0.1) * V * FonRT) + 0.0365 * sigma * exp((-V) * FonRT))
- INaK = ibarnak * fnak * 1 / (1 + (kmnai / Na_i)^2) * K_o / (K_o + kmko)
- ca_i_NaCa = 1.5 * Ca_i
- allo = 1 / (1 + (KmCa / ca_i_NaCa)^2)
- num = Na_i^3 * Ca_o * exp(eta * V * FonRT) - Na_o^3 * ca_i_NaCa * exp((eta - 1) * V * FonRT)
- denom1 = 1 + ksat * exp((eta - 1) * V * FonRT)
- denom2 = KmCao * Na_i^3 + KmNao^3 * ca_i_NaCa + KmNai^3 * Ca_o * (1 + ca_i_NaCa / KmCai)
- denom3 = KmCai * Na_o^3 * (1 + (Na_i / KmNai)^3) + Na_i^3 * Ca_o + Na_o^3 * ca_i_NaCa
- INaCa = NCXmax * allo * num / (denom1 * (denom2 + denom3))
- IKp = 0.00276 * (V - EK) / (1 + exp((7.488 - V) / 5.98))
- IpCa = ibarpca * Ca_i / (kmpca + Ca_i)
- ICab = 1.99508e-07 * 4 * V * F * FonRT * (Ca_i * exp(2 * V * FonRT) - 0.341 * Ca_o) / (exp(2 * V * FonRT) - 1)
- Ito2_max = PCl * V * F * FonRT * (Cl_i - Cl_o * exp(V * FonRT)) / (1 - exp(V * FonRT))
- AAss = 1 / (1 + Kmto2 / Ca_ss)
- Ito2 = Ito2_max * AA
- IClb = GClb * (V - ECl)
- ENa = ln(Na_o / Na_i) / FonRT
- INal = GNaL * mL^3 * hL * (V - ENa)
- INa = gNa * (V - ENa)
- amL = 0.32 * 1 * (V + 47.13) / (1 - exp((-0.1) * (V + 47.13)))
- bmL = 0.08 * exp((-V) / 11)
- hLss = 1 / (1 + exp((V + 91) / 6.1))
- ECl = (-ln(Cl_o / Cl_i)) / FonRT
- Grel = 3000 * vg
- vg = {1 / (1 + exp((ibarca + 13) / 5)) if tissue = 0; otherwise 1}
- cafac = 1 / (1 + exp((ICaL + 0.05) / 0.015))
- dro_inf = Ca_jsr^1.9 / (Ca_jsr^1.9 + (49.28 * Ca_ss / (Ca_ss + 0.0028))^1.9)
- dtau_rel = dtau_rel_max * CaMKactive / (KmCaMK + CaMKactive)
- ross = dro_inf / ((1 / ICaL)^2 + 1)
- riss = 1 / (1 + exp((Ca_ss - 0.0004 + 0.002 * cafac) / 2.5e-05))
- tauri = 3 + dtau_rel + (350 - dtau_rel) / (1 + exp((Ca_ss - 0.003 + 0.003 * cafac) / 0.0002))
- irelcicr = Grel * ro * ri * (Ca_jsr - Ca_ss)
- dKmPLB = dKmPLBmax * CaMKactive / (KmCaMK + CaMKactive)
- dJup = dJupmax * CaMKactive / (KmCaMK + CaMKactive)
- iup = (dJup + 1) * iupmax * Ca_i / (Ca_i + Kmup - dKmPLB)
- ileak = iupmax * Ca_nsr / nsrmax
- idiff = (Ca_ss - Ca_i) / 0.2
- itr = (Ca_nsr - Ca_jsr) / 120
- CTNaCl = CTNaClmax * (ENa - ECl)^4 / ((ENa - ECl)^4 + 87.8251^4)
- CTKCl = CTKClmax * (EK - ECl) / (EK - ECl + 87.8251)
- bcsqn = 1 / (1 + kmcsqn * csqnbar / (Ca_jsr + kmcsqn)^2)
- bmyo = 1 / (1 + cbar * kmc / (Ca_i + kmc)^2 + kmt * tbar / (Ca_i + kmt)^2)
- bss = 1 / (1 + BSRmax * KmBSR / (KmBSR + Ca_ss)^2 + BSLmax * KmBSL / (KmBSL + Ca_ss)^2)
- caiont = ICaL + ICab + IpCa - 2 * INaCa
- naiont = INa + 3 * INaCa + 3 * INaK + INal
- kiont = IKr + IKs + IK1 + IKp - 2 * INaK + Ito + 0.5 * i_Stim
- clont = IClb + Ito2 + 0.5 * i_Stim

Parameters
time_Environment (time) ms; F = 96485 C per mole; K_o = 5.4 mM; Ca_o = 1.8 mM; Na_o = 140 mM; Cl_o = 100 mM; FonRT = 0.0374359 per mV; tissue = 0; V = -85.7818 mV; l = 0.01 cm; a = 0.0011 cm; stim_offset = 0 ms
stim_period = 1000 ms; stim_duration = 3 ms; stim_amplitude = -15 uA per uF; H = 0.987318; m = 0.00135654; J = 0.991925; d = 1.64013e-06; dp = 8.98231; f = 0.999962; fca = 0.978366; fca2 = 0.893053; f2 = 0.992235
pca = 0.000243 L per F ms; gacai = 1; gacao = 0.341; xr = 7.24074e-06; xs1 = 0.0198831; xs2 = 0.0198907; gitodv = 0.19 mS per uF; ydv = 0.0139708; ydv2 = 0.999965; zdv = 0.829206; kmnai = 10 mM; kmko = 1.5 mM
ibarnak = 0.61875 uA per uF; KmCa = 0.000125 mM; NCXmax = 4.5 uA per uF; ksat = 0.27; eta = 0.35; KmNai = 12.3 mM; KmNao = 87.5 mM; KmCai = 0.0036 mM; KmCao = 1.3 mM; ibarpca = 0.0575 uA per uF; kmpca = 0.0005 mM; PCl = 4e-07 L per F ms
AA = 0.000816605; Kmto2 = 0.1502 mM; GClb = 0.000225 mS per uF; GNaL = 0.0065 mS per uF; mL = 0.00135654; hL = 0.261307; prnak = 0.01833; dtau_rel_max = 10 ms; CaMK0 = 0.05; Km = 0.0015 mM; KmCaMK = 0.15; CaMKtrap = 0.0211237
ro = 0; ri = 0.862667; dKmPLBmax = 0.00017 mM; dJupmax = 0.75; iupmax = 0.004375 mM per ms; Kmup = 0.00092 mM; nsrmax = 15 mM; Na_i = 12.9724 mM; CTNaClmax = 9.8443e-06 mM per ms; K_i = 135.47 mM; CTKClmax = 7.0756e-06 mM per ms; Cl_i = 15.5921 mM
Ca_i = 0.000121317 mM; Ca_jsr = 1.73758 mM; Ca_nsr = 1.83282 mM; Ca_ss = 0.000122713 mM; kmt = 0.0005 mM; kmc = 0.00238 mM; tbar = 0.07 mM; cbar = 0.05 mM; kmcsqn = 0.8 mM; csqnbar = 10 mM; BSRmax = 0.047 mM; KmBSR = 0.00087 mM
BSLmax = 1.124 mM; KmBSL = 0.0087 mM